An enzyme

Reaction
  ATP + a long-chain fatty acid + holo-[mycocerosate synthase] = AMP + diphosphate + a long-chain acyl-[mycocerosate synthase] (overall reaction)
  (1a) ATP + a long-chain fatty acid = diphosphate + a long-chain acyl-adenylate ester
  (1b) a long-chain acyl-adenylate ester + holo-[mycocerosate synthase] = AMP + a long-chain acyl-[mycocerosate synthase]

Substrates
  ATP; long-chain fatty acid; holo-[mycocerosate synthase]; long-chain acyl-adenylate ester

Products
  AMP; diphosphate; long-chain acyl-[mycocerosate synthase]; long-chain acyl-adenylate ester

This enzyme is long-chain fatty acid adenylyltransferase FadD28.
EC 6.2.1.49
Class: Ligases > Forming carbon-sulfur bonds > Acid-thiol ligases
Systematic name: long-chain fatty acid:holo-[mycocerosate synthase] ligase (AMP-forming)
Also called: fadD28 (gene name)

Comment
  The enzyme, found in certain mycobacteria, activates long-chain fatty acids by adenylation and transfers them to EC 2.3.1.111, mycocerosate synthase. The enzyme participates in the biosynthesis of the virulent lipids dimycocerosates (DIM) and dimycocerosyl triglycosyl phenolphthiocerol (PGL).

Orthologs
  long-chain fatty acid adenylyltransferase FadD28 (fadD28, K12427)

History
  EC 6.2.1.49 created 2016 as EC 2.7.7.95, transferred 2017 to EC 6.2.1.49

References
  Fitzmaurice AM and Kolattukudy PE. Open reading frame 3, which is adjacent to the mycocerosic acid synthase gene, is expressed as an acyl coenzyme A synthase in Mycobacterium bovis BCG. J Bacteriol 179:2608-15 (1997) PMID:9098059
  Goyal A et al. Crystallization and preliminary X-ray crystallographic studies of the N-terminal  domain of FadD28, a fatty-acyl AMP ligase from Mycobacterium tuberculosis. Acta Crystallogr Sect F Struct Biol Cryst Commun 62:350-2 (2006) PMID:16582482
  Arora P et al. Mechanistic and functional insights into fatty acid activation in Mycobacterium tuberculosis. Nat Chem Biol 5:166-73 (2009) PMID:19182784
  Menendez-Bravo S et al. Expanding the chemical diversity of natural esters by engineering a polyketide-derived pathway into Escherichia coli. Metab Eng 24:97-106 (2014) PMID:24831705
  Vergnolle O et al. Biosynthesis of cell envelope-associated phenolic glycolipids in Mycobacterium marinum. J Bacteriol 197:1040-50 (2015) PMID:25561717
